# Tln1 (talin 1)

Organism: Mus musculus
Source: PhosphoSitePlus regulatory sites

Modified sites with a known effect (3):
- S425 phosphorylation: TMLEDSVsPKKSTVL | process: cell motility, induced; cell growth, induced | PMID 36207442
- S1589 phosphorylation: SSVPAQIsPEGRAAM | function: molecular association, regulation; protein conformation | protein binding: ANKRD15 (disrupted) | PMID 34118235
- K2454 trimethylation: DQDSEAMkRLQAAGN | domain I_LWEQ | function: molecular association, regulation | process: cell motility, induced | protein binding: ACTB (disrupted) | PMID 25751747; 30420438

Protein type: Cytoskeletal; Motility/polarity/chemotaxis
UniProt: P26039
